MNXR123617: 6-O-trans-keto-mycolyl-trehalose O-mycolyltransferase

Reaction: 6-O-trans-keto-mycolyl-trehalose 6-phosphate (MNXM10385) + D-mannopyranosyl-1-phosphoheptaprenol (MNXM3574) = 6-O-trans-keto-mycolyl-beta-D-mannopyranosyl-1-phosphoheptaprenol (MNXM10386) + alpha,alpha-trehalose 6-phosphate (MNXM448)
Mass and charge balanced.
Compounds:
- 6-O-trans-keto-mycolyl-trehalose 6-phosphate (MNXM10385; metacycM:CPD1G-774), C98H187O17P, charge -2, SMILES CCCCCCCCCCCCCCCCCCCCCCCCCCC(C(=O)OC[C@H]1O[C@H](O[C@H]2O[C@H](COP(=O)([O-])[O-])[C@@H](O)[C@H](O)[C@H]2O)[C@H](O)[C@@H](O)[C@@H]1O)[C@H](O)CCCCCCCCCCCCCCCCC1CC1C(C)CCCCCCCCCCCCCCCCC(=O)C(C)CCCCCCCCCCCCCCCCC
- D-mannopyranosyl-1-phosphoheptaprenol (MNXM3574; metacycM:CPD1G-69), C41H68O9P, charge -1, SMILES CC(C)=CCC/C(C)=C/CC/C(C)=C/CC/C(C)=C/CC/C(C)=C/CC/C(C)=C/CC/C(C)=C/COP(=O)([O-])O[C@H]1O[C@H](CO)[C@@H](O)[C@H](O)[C@@H]1O
- 6-O-trans-keto-mycolyl-beta-D-mannopyranosyl-1-phosphoheptaprenol (MNXM10386; metacycM:CPD1G-108), C127H234O12P, charge -1, SMILES CCCCCCCCCCCCCCCCCCCCCCCCCCC(C(=O)OC[C@H]1O[C@H](OP(=O)([O-])OC/C=C(\C)CC/C=C(\C)CC/C=C(\C)CC/C=C(\C)CC/C=C(\C)CC/C=C(\C)CCC=C(C)C)[C@@H](O)[C@@H](O)[C@@H]1O)[C@H](O)CCCCCCCCCCCCCCCCC1CC1C(C)CCCCCCCCCCCCCCCCC(=O)C(C)CCCCCCCCCCCCCCCCC
- alpha,alpha-trehalose 6-phosphate (MNXM448; chebi:58429), C12H21O14P, charge -2, SMILES O=P([O-])([O-])OC[C@H]1O[C@H](O[C@H]2O[C@H](CO)[C@@H](O)[C@H](O)[C@H]2O)[C@H](O)[C@@H](O)[C@@H]1O

The same reaction in each source database:
- MetaCyc RXN1G-811 (6-O-trans-keto-mycolyl-trehalose O-mycolyltransferase): 6-O-trans-keto-mycolyl-beta-D-mannopyranosyl-1-phosphoheptaprenol + alpha,alpha-trehalose 6-phosphate => 6-O-trans-keto-mycolyl-trehalose 6-phosphate + D-mannopyranosyl-1-phosphoheptaprenol
- ModelSEED rxn26703 (6-O-trans-keto-mycolyl-trehalose O-mycolyltransferase; RXN1G-811.c): Trehalose 6-phosphate + 6-O-trans-keto-mycolyl-beta-D-mannopyranosyl-1-phosphoheptaprenol = D-mannopyranosyl-1-phosphoheptaprenol + 6-O-trans-keto-mycolyl-trehalose-6-phosphate
